Short-Chain Acyl-CoA Dehydrogenase Deficiency (SCAD Deficiency)
Source: PathBank, through Pathway Commons. Organism: Homo sapiens.
Genes (17): ACAA2, ACADL, ACADM, ACADS, ACADSB, ACADVL, ACAT1, ACAT2, ACSL1, CPT1A, CPT2, ECHS1, GCDH, HADH, HADHA, HADHB, HSD17B10
Small molecules (39): (E)-hexadec-2-enoyl-CoA(4-); (R)-3-hydroxybutanoyl-CoA; (R)-carnitine; (S)-3-hydroxydecanoyl-CoA; (S)-3-hydroxyhexanoyl-CoA; (S)-3-hydroxylauroyl-CoA; (S)-3-hydroxyoctanoyl-CoA; (S)-3-hydroxypalmitoyl-CoA; (S)-3-hydroxytetradecanoyl-CoA; 3-oxodecanoyl-CoA; 3-oxohexanoyl-CoA; 3-oxolauroyl-CoA; 3-oxooctanoyl-CoA; 3-oxopalmitoyl-CoA; 3-oxotetradecanoyl-CoA; Coenzyme A; NAD(+); NADH; O-palmitoyl-L-carnitine; acetoacetyl-CoA; acetyl-CoA; adenosine 5'-monophosphate; butyryl-CoA(4-); crotonoyl-CoA; decanoyl-CoA; flavoprotein; glutaryl-CoA; hexadecanoic acid; hexanoyl-CoA; hydron; lauroyl-CoA; myristoyl-CoA; octanoyl-CoA; palmitoyl-CoA; trans-dec-2-enoyl-CoA; trans-hex-2-enoyl-CoA; trans-oct-2-enoyl-CoA; trans-tetradec-2-enoyl-CoA; water
The pairs below are inferred automatically from reactions and complexes. Any citations are for those, not for the pair itself.

Network:
ACAA2 catalyses a step that precedes the step catalysed by ACADL [PMID 1047780, 4721607, 7775433, 7923814, 8241273, 8973539 and 7 more]; ACADM [PMID 1047780, 1730577, 1912723, 2565344, 3035565, 7318031 and 23 more]; ACADSB [PMID 1047780, 2565344, 3035565, 7698750, 7923814, 8276399 and 12 more]; ACADS [PMID 2565344, 3035565, 7649996, 7698750, 7775433, 7923814 and 15 more]; ACADVL [PMID 7649996, 7775433, 7923814, 9469587, 9568246, 9819701 and 8 more]; ACAT1 [PMID 676035, 3709573, 4721607, 7649996, 7775433, 7923814 and 14 more]; ACAT2 [PMID 15733928, 18371312]; CPT1A; CPT2 [PMID 1528846, 1988962, 4721607, 7649996, 7711730, 7775433 and 14 more]; HADHA [PMID 1550553, 4721607, 8241273]; HADHB [PMID 1550553, 3597357, 4062874, 4721607, 7649996, 7775433 and 18 more]; HADH, HSD17B10 [PMID 7567999, 7649996, 7775433, 7846063, 7923814, 7946524 and 13 more].
ACADL catalyses a step that precedes the step catalysed by ACAA2 [PMID 1047780, 4721607, 7775433, 7923814, 8241273, 8973539 and 9 more]; ACADM [PMID 1047780, 1730577, 1912723, 2565344, 3035565, 7318031 and 15 more]; ACADSB [PMID 1047780, 2565344, 3035565, 7698750, 8276399, 8973539 and 9 more]; ACADS [PMID 1047780, 2565344, 3035565, 7698750, 8276399, 8973539 and 10 more]; ACADVL [PMID 1047780, 8973539, 9469587, 9510849, 9819701, 10407780 and 7 more]; ACAT1 [PMID 20167786, 34289383]; ECHS1 [PMID 1047780, 1540149, 1730577, 1912723, 7318031, 7775433 and 13 more]; GCDH [PMID 1047780, 8973539, 9469587, 9819701, 10407780, 11135616 and 1 more]; HADHA [PMID 1540149, 1550553, 13295225]; HADHB [PMID 1047780, 1540149, 1550553, 7775433, 7923814, 8973539 and 10 more].
ACADM catalyses a step that precedes the step catalysed by ACAA2 [PMID 1047780, 2565344, 3035565, 3597357, 4062874, 7649996 and 16 more]; ACADL [PMID 1047780, 8973539, 9469587, 9819701, 10407780, 11135616 and 1 more]; ACADSB [PMID 1047780, 2565344, 3035565, 7698750, 8276399, 8973539 and 10 more]; ACADS [PMID 1047780, 2565344, 3035565, 7698750, 8276399, 8973539 and 9 more]; ACADVL [PMID 1047780, 2565344, 3035565, 8973539, 9469587, 9510849 and 8 more]; ACAT1 [PMID 676035, 2565344, 3035565, 9819701, 20195903, 20490924]; ECHS1 [PMID 1047780, 2565344, 3035565, 3597357, 7558027, 7698750 and 19 more]; GCDH [PMID 1047780, 8973539, 9469587, 9819701, 10407780, 11135616]; HADHA; HADHB [PMID 1047780, 2565344, 3035565, 3597357, 4062874, 7558027 and 25 more].
ACADS catalyses a step that precedes the step catalysed by ACAA2 [PMID 2565344, 3035565, 3597357, 4062874, 7649996, 7775433 and 13 more]; ACADL, GCDH; ACADM [PMID 2565344, 3035565, 7698750, 8276399, 12359132, 12359260 and 3 more]; ACADSB [PMID 2565344, 3035565, 7698750, 8276399, 12359132, 12359260 and 1 more]; ACADVL [PMID 2565344, 3035565, 9510849, 11751554, 20195903, 20490924]; ACAT1 [PMID 676035, 2565344, 3035565, 20195903, 20490924]; ECHS1 [PMID 2565344, 3035565, 3597357, 7558027, 7698750, 8276399 and 9 more].
ACADSB catalyses a step that precedes the step catalysed by ACAA2 [PMID 1047780, 7923814, 8973539, 9469587, 9568246, 9819701 and 5 more]; ACADL [PMID 1047780, 8973539, 9469587, 9819701, 10407780, 11135616 and 1 more]; ACADM [PMID 1047780, 1730577, 1912723, 2565344, 3035565, 7318031 and 14 more]; ACADS [PMID 1047780, 2565344, 3035565, 7698750, 8276399, 8973539 and 9 more]; ACADVL [PMID 1047780, 8973539, 9469587, 9510849, 9819701, 10407780 and 6 more]; ACAT1; ECHS1 [PMID 1047780, 1730577, 1912723, 1988037, 2112956, 2565344 and 21 more]; GCDH [PMID 1047780, 8973539, 9469587, 9819701, 10407780, 11135616].
ACADVL catalyses a step that precedes the step catalysed by ACADL, ACADSB; ACADM [PMID 1730577, 2565344, 20195903, 20490924]; ACADS [PMID 2565344, 20195903, 20490924]; ECHS1 [PMID 1730577, 20195903, 20490924]; HADHA [PMID 1540149, 1550553, 13295225]; HADHB [PMID 1540149, 1550553, 7649996, 7775433, 7923814, 9469587 and 11 more].
ACAT1 catalyses a step that precedes the step catalysed by ACAA2 [PMID 676035, 3597357, 3709573, 4062874, 4721607, 7649996 and 17 more]; ACADSB [PMID 676035, 2565344, 3035565, 7698750, 8276399, 12359132 and 2 more]; ACAT2 [PMID 5725512, 15733928, 17371050]; ACSL1 [PMID 676035, 8584017, 9784915, 10479480, 10548543, 10675551 and 2 more]; CPT2 [PMID 676035, 1528846, 1988962, 7711730, 11274214, 17371050 and 2 more]; HADHA [PMID 1550553, 20167786, 34289383]; HADHB [PMID 676035, 1550553, 3597357, 4062874, 7639525, 7649996 and 19 more]; HADH [PMID 676035, 17143551, 17143552, 20195903, 20490924]; HSD17B10 [PMID 676035, 12872843, 17143551, 17143552].
ACAT2 catalyses a step that precedes the step catalysed by ACAA2 [PMID 15733928, 18371312]; ACADSB, HADHA; ACAT1 [PMID 5725512, 15733928, 17371050]; ACSL1 [PMID 1531127, 7911016, 8584017, 9380443, 9784915, 10479480 and 10 more]; CPT2 [PMID 44, 1528846, 3955080, 7551818, 7977144, 8214594 and 30 more]; HADHB [PMID 7639525, 15733928].
ACSL1 catalyses a step that precedes the step catalysed by CPT1A [PMID 44, 1531127, 1988962, 3955080, 7551818, 7977144 and 41 more]; CPT2 [PMID 44, 1528846, 1531127, 1988962, 3955080, 7551818 and 38 more].
CPT1A catalyses a step that precedes the step catalysed by ACAA2 [PMID 18371312, 29425493]; ACADL, ACADM, ACADVL, HADHA; ACSL1 [PMID 44, 1531127, 1988962, 3955080, 7551818, 7977144 and 43 more]; CPT2 [PMID 1528846, 9691089, 29425493]; HADHB [PMID 7639525, 29425493].
CPT2 catalyses a step that precedes the step catalysed by ACAA2 [PMID 1528846, 7649996, 7775433, 7923814, 9469587, 9568246 and 10 more]; ACADL [PMID 8973539, 10407780, 11356167]; ACADM [PMID 1528846, 1988962, 2565344, 3035565, 9819701, 11274214 and 2 more]; ACADVL [PMID 1528846, 1540149, 1988962, 7711730, 9510849, 11274214 and 5 more]; ACAT1 [PMID 676035, 1528846, 5725512, 17371050]; ACAT2 [PMID 44, 1528846, 1988962, 3955080, 7551818, 7977144 and 32 more]; ACSL1 [PMID 44, 1528846, 1531127, 1988962, 3955080, 7551818 and 38 more]; CPT1A [PMID 1528846, 9691089]; HADHA; HADHB [PMID 1528846, 1988962, 7639525, 7649996, 7775433, 7923814 and 12 more].
ECHS1 catalyses a step that precedes the step catalysed by ACADL [PMID 1047780, 7775433, 7923814, 8973539, 9469587, 9568246 and 5 more]; ACADM [PMID 1047780, 2565344, 3035565, 7698750, 7923814, 8188708 and 15 more]; ACADSB [PMID 1047780, 2565344, 3035565, 7698750, 7923814, 8276399 and 12 more]; ACADS [PMID 2565344, 3035565, 7698750, 8188708, 8276399, 11580916 and 5 more]; HADHA [PMID 1121275]; HADHB [PMID 3597357, 4062874, 7558027, 7649996, 7775433, 7846063 and 20 more]; HADH [PMID 1121275, 2817332, 4452359, 6137188, 7558027, 7567999 and 27 more]; HSD17B10 [PMID 1121275, 4452359, 6137188, 7558027, 7567999, 7649996 and 26 more].
GCDH catalyses a step that precedes the step catalysed by ACADL, ACADM, ACADS, ACADSB; ECHS1 [PMID 7558027, 9073515, 11705404].
HADH catalyses a step that precedes the step catalysed by ACAA2 [PMID 2817332, 3597357, 4062874, 7567999, 7649996, 7775433 and 21 more]; ACAT1 [PMID 676035, 3709573, 8687463, 10231530, 17143551, 17143552 and 2 more]; ACAT2; ECHS1 [PMID 1730577, 1912723, 4452359, 6137188, 7318031, 7558027 and 27 more]; HADHA [PMID 1550553, 8687463]; HADHB [PMID 1550553, 2817332, 3597357, 4062874, 7558027, 7567999 and 27 more]; HSD17B10 [PMID 4452359, 6137188, 7567999, 7834997, 8962082, 11750882].
HADHA catalyses a step that precedes the step catalysed by ACAA2 [PMID 1550553, 4721607, 8241273, 18371312]; ACADL [PMID 1540149, 1550553, 13295225, 19737925]; ACADM, ACADS [PMID 1550553, 3597357, 13295225]; ACADSB, ACADVL, ACAT2, CPT1A, ECHS1; ACAT1 [PMID 1550553, 3709573, 17371050, 19737925, 20167786, 34289383]; CPT2 [PMID 7711730, 19737925]; HADH [PMID 2817332, 10231530]; HSD17B10 [PMID 9553139].
HADHB catalyses a step that precedes the step catalysed by ACAA2 [PMID 1550553, 3597357, 4062874, 4721607, 7649996, 7775433 and 17 more]; ACADL [PMID 1047780, 1540149, 1550553, 7775433, 7923814, 8973539 and 9 more]; ACADM [PMID 1047780, 1550553, 1730577, 2565344, 3035565, 3597357 and 23 more]; ACADSB [PMID 1047780, 2565344, 3035565, 7698750, 7923814, 8276399 and 10 more]; ACADS [PMID 1550553, 2565344, 3035565, 3597357, 7649996, 7698750 and 18 more]; ACADVL [PMID 9510849, 11427448, 20195903, 20490924, 21281499]; ACAT1 [PMID 676035, 1550553, 3709573, 7649996, 7775433, 7923814 and 17 more]; ACAT2 [PMID 15733928]; CPT1A; CPT2 [PMID 1528846, 1988962, 7649996, 7711730, 7775433, 7923814 and 11 more]; ECHS1 [PMID 1730577, 3597357, 4062874, 7558027, 7649996, 7775433 and 20 more]; HADH [PMID 7558027, 7567999, 7649996, 7775433, 7846063, 7923814 and 20 more]; HSD17B10 [PMID 7558027, 7567999, 7649996, 7775433, 7846063, 7923814 and 19 more].
HSD17B10 catalyses a step that precedes the step catalysed by ACAA2 [PMID 7567999, 7649996, 7775433, 7846063, 7923814, 7946524 and 15 more]; ACAT1 [PMID 676035, 5725512, 12696021, 12872843, 15342248, 17143551 and 2 more]; ACAT2 [PMID 12696021]; ECHS1 [PMID 4452359, 6137188, 7558027, 7567999, 7649996, 7775433 and 23 more]; HADHA; HADHB [PMID 7558027, 7567999, 7649996, 7775433, 7846063, 7923814 and 20 more]; HADH [PMID 4452359, 6137188, 7567999, 7834997, 8962082, 11750882].
Each of trans-dec-2-enoyl-CoA, trans-oct-2-enoyl-CoA is consumed under control of ECHS1 [PMID 13295248]; HADHA, HADHB.
Coenzyme A is consumed under control of ACAA2, ACAT1, ACAT2, ACSL1, CPT1A, CPT2, HADHA, HADHB.
acetoacetyl-CoA is consumed under control of ACAT1, ACAT2, HADHA, HADHB.
acetyl-CoA is consumed under control of ACAA2, ACAT1, ACAT2, HADHA, HADHB.
Each of water, (R)-3-hydroxybutanoyl-CoA is consumed under control of ECHS1, HADHA, HADHB.
Each of hydron, NAD(+), NADH is consumed under control of HADH, HADHA, HADHB, HSD17B10.
crotonoyl-CoA is consumed under control of ACADL, ACADM, ACADS, ACADSB, ECHS1.
3-oxopalmitoyl-CoA is consumed under control of ACAA2, HADH; HADHA, HADHB [PMID 1550553].
lauroyl-CoA is consumed under control of ACAA2, ACADL, ACADM, HADHA, HADHB.
glutaryl-CoA is consumed under control of GCDH.
palmitoyl-CoA is consumed under control of ACADL, ACADM, ACADVL, CPT1A, CPT2.
myristoyl-CoA is consumed under control of ACAA2, HADHA, HADHB; ACADL [PMID 1540149, 13295225].
octanoyl-CoA is consumed under control of ACAA2, ACADL, HADHA, HADHB.
hexadecanoic acid is consumed under control of ACSL1 [PMID 1531127, 10548543, 17379924, 17681178].
(R)-carnitine is consumed under control of CPT1A [PMID 44, 1988962, 3955080, 7551818, 7977144, 8214594 and 30 more]; CPT2 [PMID 44, 1528846, 1988962, 3955080, 7551818, 7977144 and 31 more].
O-palmitoyl-L-carnitine is consumed under control of CPT1A; CPT2 [PMID 1528846, 1988962, 7711730].
Each of (S)-3-hydroxypalmitoyl-CoA, (S)-3-hydroxytetradecanoyl-CoA is consumed under control of ECHS1, HADH; HADHA, HADHB [PMID 1550553].
hexanoyl-CoA is consumed under control of ACAA2, ACADL, ACADM, ACADS, ACADSB, HADHA, HADHB.
3-oxohexanoyl-CoA is consumed under control of HADHA, HADHB [PMID 1550553]; HADH, HSD17B10.
(S)-3-hydroxylauroyl-CoA is consumed under control of ECHS1, HADHA, HADHB; HADH [PMID 8687463].
Each of trans-tetradec-2-enoyl-CoA, (E)-hexadec-2-enoyl-CoA(4-) is consumed under control of ECHS1; HADHA, HADHB [PMID 1550553].
Each of 3-oxolauroyl-CoA, 3-oxotetradecanoyl-CoA is consumed under control of HADHA, HADHB [PMID 1550553]; HADH.
Each of 3-oxooctanoyl-CoA, 3-oxodecanoyl-CoA is consumed under control of ACAA2, HADH, HSD17B10; HADHA, HADHB [PMID 1550553].
Each of (S)-3-hydroxyhexanoyl-CoA, (S)-3-hydroxydecanoyl-CoA, (S)-3-hydroxyoctanoyl-CoA is consumed under control of ECHS1, HADHA, HADHB, HSD17B10; HADH [PMID 8687463].
decanoyl-CoA is consumed under control of ACAA2, HADHA, HADHB; ACADM [PMID 3597357, 13295225].
trans-hex-2-enoyl-CoA is consumed under control of ECHS1 [PMID 20195903, 20490924].
butyryl-CoA(4-) is consumed under control of ACAA2 [PMID 20195903, 20490924]; ACADL, ACAT1; ACADM, ACADSB [PMID 2565344]; ACADS [PMID 2565344, 3597357, 13295225, 20195903, 20490924].
trans-dec-2-enoyl-CoA is used to produce (S)-3-hydroxydecanoyl-CoA [PMID 13295248].
Coenzyme A is used to produce (R)-carnitine, acetyl-CoA, adenosine 5'-monophosphate, hexanoyl-CoA, myristoyl-CoA, octanoyl-CoA, palmitoyl-CoA.
acetoacetyl-CoA is used to produce (R)-3-hydroxybutanoyl-CoA, acetyl-CoA.
acetyl-CoA is used to produce 3-oxodecanoyl-CoA, 3-oxohexanoyl-CoA, 3-oxolauroyl-CoA, 3-oxooctanoyl-CoA, 3-oxopalmitoyl-CoA, 3-oxotetradecanoyl-CoA, Coenzyme A, acetoacetyl-CoA.
water is used to produce (R)-3-hydroxybutanoyl-CoA, (S)-3-hydroxydecanoyl-CoA, (S)-3-hydroxyhexanoyl-CoA, (S)-3-hydroxyoctanoyl-CoA, (S)-3-hydroxypalmitoyl-CoA, (S)-3-hydroxytetradecanoyl-CoA.
Each of hydron, NADH is used to produce (S)-3-hydroxydecanoyl-CoA, (S)-3-hydroxyhexanoyl-CoA, (S)-3-hydroxylauroyl-CoA, (S)-3-hydroxyoctanoyl-CoA, (S)-3-hydroxypalmitoyl-CoA, (S)-3-hydroxytetradecanoyl-CoA, NAD(+).
(R)-3-hydroxybutanoyl-CoA is used to produce acetoacetyl-CoA, crotonoyl-CoA, water.
crotonoyl-CoA is used to produce (R)-3-hydroxybutanoyl-CoA, butyryl-CoA(4-).
3-oxopalmitoyl-CoA is used to produce (S)-3-hydroxypalmitoyl-CoA, NAD(+), acetyl-CoA; myristoyl-CoA [PMID 1550553].
lauroyl-CoA is used to produce 3-oxotetradecanoyl-CoA, Coenzyme A, trans-tetradec-2-enoyl-CoA.
glutaryl-CoA is used to produce crotonoyl-CoA.
palmitoyl-CoA is used to produce (E)-hexadec-2-enoyl-CoA(4-), Coenzyme A, O-palmitoyl-L-carnitine.
myristoyl-CoA is used to produce 3-oxopalmitoyl-CoA, Coenzyme A; trans-tetradec-2-enoyl-CoA [PMID 1540149, 13295225].
octanoyl-CoA is used to produce 3-oxodecanoyl-CoA, Coenzyme A; trans-oct-2-enoyl-CoA [PMID 3597357, 13295225].
hexadecanoic acid is used to produce palmitoyl-CoA; adenosine 5'-monophosphate [PMID 1531127, 8584017].
NAD(+) is used to produce 3-oxodecanoyl-CoA, 3-oxohexanoyl-CoA, 3-oxolauroyl-CoA, 3-oxooctanoyl-CoA, 3-oxopalmitoyl-CoA, 3-oxotetradecanoyl-CoA, NADH, hydron.
(R)-carnitine is used to produce Coenzyme A; O-palmitoyl-L-carnitine [PMID 1735445, 1988962, 2355017, 6361812, 7892212].
O-palmitoyl-L-carnitine is used to produce palmitoyl-CoA; (R)-carnitine [PMID 1528846, 1735445, 1988962, 2355017, 6361812, 7892212].
(S)-3-hydroxypalmitoyl-CoA is used to produce (E)-hexadec-2-enoyl-CoA(4-), NADH, hydron, water; 3-oxopalmitoyl-CoA [PMID 1550553].
(S)-3-hydroxytetradecanoyl-CoA is used to produce NADH, hydron, trans-tetradec-2-enoyl-CoA, water; 3-oxotetradecanoyl-CoA [PMID 1550553, 1651711, 7150615, 8188243, 8687463, 9553139 and 2 more].
trans-oct-2-enoyl-CoA is used to produce (S)-3-hydroxyoctanoyl-CoA [PMID 8012501, 8188243, 13295248].
hexanoyl-CoA is used to produce 3-oxooctanoyl-CoA, Coenzyme A; trans-hex-2-enoyl-CoA [PMID 1774065, 3597357, 6240978, 7876265, 12654921, 17603022].
3-oxohexanoyl-CoA is used to produce (S)-3-hydroxyhexanoyl-CoA, NAD(+).
(S)-3-hydroxylauroyl-CoA is used to produce NADH, hydron, trans-tetradec-2-enoyl-CoA; 3-oxolauroyl-CoA [PMID 1550553, 1651711, 7150615, 8188243, 8687463, 9553139 and 2 more].
trans-tetradec-2-enoyl-CoA is used to produce (S)-3-hydroxytetradecanoyl-CoA [PMID 1550553].
3-oxolauroyl-CoA is used to produce NAD(+); (S)-3-hydroxylauroyl-CoA [PMID 1550553, 1651711, 7150615, 8188243, 8687463, 9553139 and 2 more].
3-oxooctanoyl-CoA is used to produce (S)-3-hydroxyoctanoyl-CoA, NAD(+), acetyl-CoA; hexanoyl-CoA [PMID 1121274, 1679347, 3194209, 6378901, 8241273].
(S)-3-hydroxyhexanoyl-CoA is used to produce NADH, hydron, trans-hex-2-enoyl-CoA, water; 3-oxohexanoyl-CoA [PMID 1550553, 1651711, 7150615, 8188243, 8687463, 9553139 and 2 more].
(S)-3-hydroxydecanoyl-CoA is used to produce NADH, hydron, trans-dec-2-enoyl-CoA, water; 3-oxodecanoyl-CoA [PMID 1550553, 1651711, 7150615, 8188243, 8687463, 9553139 and 2 more].
decanoyl-CoA is used to produce trans-dec-2-enoyl-CoA [PMID 3597357, 13295225]; 3-oxolauroyl-CoA, Coenzyme A.
3-oxodecanoyl-CoA is used to produce NAD(+), acetyl-CoA; octanoyl-CoA [PMID 1550553]; (S)-3-hydroxydecanoyl-CoA [PMID 1550553, 1651711, 7150615, 8188243, 8687463, 9553139 and 2 more].
(S)-3-hydroxyoctanoyl-CoA is used to produce NADH, hydron, trans-oct-2-enoyl-CoA, water; 3-oxooctanoyl-CoA [PMID 1550553, 1651711, 7150615, 8188243, 8687463, 9553139 and 2 more].
trans-hex-2-enoyl-CoA is used to produce (S)-3-hydroxyhexanoyl-CoA [PMID 8012501, 8188243].
3-oxotetradecanoyl-CoA is used to produce (S)-3-hydroxytetradecanoyl-CoA, NAD(+).
butyryl-CoA(4-) is used to produce 3-oxohexanoyl-CoA, Coenzyme A, crotonoyl-CoA.
(E)-hexadec-2-enoyl-CoA(4-) is used to produce (S)-3-hydroxypalmitoyl-CoA [PMID 1550553, 8012501, 8188243].
ACAA2 controls production of 3-oxodecanoyl-CoA, 3-oxohexanoyl-CoA, 3-oxolauroyl-CoA, 3-oxooctanoyl-CoA, 3-oxopalmitoyl-CoA, 3-oxotetradecanoyl-CoA, Coenzyme A, acetyl-CoA, hexanoyl-CoA, myristoyl-CoA, octanoyl-CoA.
ACADL controls production of (E)-hexadec-2-enoyl-CoA(4-), butyryl-CoA(4-), crotonoyl-CoA, trans-hex-2-enoyl-CoA, trans-oct-2-enoyl-CoA; trans-tetradec-2-enoyl-CoA [PMID 1540149, 13295225].
ACADM controls production of trans-dec-2-enoyl-CoA [PMID 3597357, 13295225]; (E)-hexadec-2-enoyl-CoA(4-), crotonoyl-CoA, trans-hex-2-enoyl-CoA, trans-tetradec-2-enoyl-CoA; butyryl-CoA(4-) [PMID 20195903, 20490924].
Each of ACADS, ACADSB controls production of butyryl-CoA(4-), crotonoyl-CoA, trans-hex-2-enoyl-CoA.
ACADVL controls production of (E)-hexadec-2-enoyl-CoA(4-) [PMID 1540149, 13295225].
ACAT1 controls production of 3-oxohexanoyl-CoA, Coenzyme A, acetoacetyl-CoA, acetyl-CoA.
ACAT2 controls production of Coenzyme A, acetoacetyl-CoA, acetyl-CoA.
ACSL1 controls production of palmitoyl-CoA; adenosine 5'-monophosphate [PMID 1531127, 9784915, 10479480, 10675551, 11060359, 11356164 and 2 more].
CPT1A controls production of Coenzyme A, palmitoyl-CoA; (R)-carnitine [PMID 44, 3955080, 7551818, 7977144, 8214594, 8491807 and 29 more]; O-palmitoyl-L-carnitine [PMID 1988962, 9344464, 9691089, 11356169, 11790793, 14517221 and 2 more].
CPT2 controls production of Coenzyme A, palmitoyl-CoA; (R)-carnitine [PMID 44, 1528846, 1988962, 3955080, 7551818, 7977144 and 31 more]; O-palmitoyl-L-carnitine [PMID 1528846, 1988962].
ECHS1 controls production of (E)-hexadec-2-enoyl-CoA(4-), (R)-3-hydroxybutanoyl-CoA, (S)-3-hydroxypalmitoyl-CoA, (S)-3-hydroxytetradecanoyl-CoA, crotonoyl-CoA, trans-dec-2-enoyl-CoA, trans-hex-2-enoyl-CoA, trans-oct-2-enoyl-CoA, trans-tetradec-2-enoyl-CoA, water; (S)-3-hydroxyhexanoyl-CoA, (S)-3-hydroxyoctanoyl-CoA [PMID 13295248]; (S)-3-hydroxydecanoyl-CoA [PMID 1730577, 1912723, 7318031, 13295248].
GCDH controls production of crotonoyl-CoA.
HADH controls production of (S)-3-hydroxydecanoyl-CoA, (S)-3-hydroxyhexanoyl-CoA, (S)-3-hydroxylauroyl-CoA, (S)-3-hydroxyoctanoyl-CoA, (S)-3-hydroxypalmitoyl-CoA, (S)-3-hydroxytetradecanoyl-CoA, 3-oxopalmitoyl-CoA, 3-oxotetradecanoyl-CoA, NAD(+), NADH, hydron; 3-oxodecanoyl-CoA, 3-oxohexanoyl-CoA, 3-oxolauroyl-CoA, 3-oxooctanoyl-CoA [PMID 8687463].
Each of HADHA, HADHB controls production of (E)-hexadec-2-enoyl-CoA(4-), (R)-3-hydroxybutanoyl-CoA, (S)-3-hydroxydecanoyl-CoA, (S)-3-hydroxyhexanoyl-CoA, (S)-3-hydroxylauroyl-CoA, (S)-3-hydroxyoctanoyl-CoA, 3-oxodecanoyl-CoA, 3-oxohexanoyl-CoA, 3-oxolauroyl-CoA, 3-oxooctanoyl-CoA, Coenzyme A, NAD(+), NADH, acetoacetyl-CoA, acetyl-CoA, hexanoyl-CoA, hydron, trans-dec-2-enoyl-CoA, trans-oct-2-enoyl-CoA, trans-tetradec-2-enoyl-CoA, water; (S)-3-hydroxypalmitoyl-CoA, (S)-3-hydroxytetradecanoyl-CoA, 3-oxopalmitoyl-CoA, 3-oxotetradecanoyl-CoA, myristoyl-CoA, octanoyl-CoA [PMID 1550553].
HSD17B10 controls production of (S)-3-hydroxydecanoyl-CoA, (S)-3-hydroxyhexanoyl-CoA, (S)-3-hydroxyoctanoyl-CoA, 3-oxodecanoyl-CoA, 3-oxohexanoyl-CoA, 3-oxooctanoyl-CoA, NAD(+), NADH, hydron.
trans-dec-2-enoyl-CoA reacts with water.
Coenzyme A reacts with 3-oxodecanoyl-CoA, 3-oxooctanoyl-CoA, 3-oxopalmitoyl-CoA, O-palmitoyl-L-carnitine, acetoacetyl-CoA, hexadecanoic acid.
acetyl-CoA reacts with butyryl-CoA(4-), decanoyl-CoA, hexanoyl-CoA, lauroyl-CoA, myristoyl-CoA, octanoyl-CoA.
water reacts with (E)-hexadec-2-enoyl-CoA(4-), crotonoyl-CoA, trans-hex-2-enoyl-CoA, trans-oct-2-enoyl-CoA, trans-tetradec-2-enoyl-CoA.
hydron reacts with 3-oxodecanoyl-CoA, 3-oxohexanoyl-CoA, 3-oxolauroyl-CoA, 3-oxooctanoyl-CoA, 3-oxopalmitoyl-CoA, 3-oxotetradecanoyl-CoA, NADH.
3-oxopalmitoyl-CoA reacts with NADH.
palmitoyl-CoA reacts with (R)-carnitine.
NAD(+) reacts with (S)-3-hydroxydecanoyl-CoA, (S)-3-hydroxyhexanoyl-CoA, (S)-3-hydroxylauroyl-CoA, (S)-3-hydroxyoctanoyl-CoA, (S)-3-hydroxypalmitoyl-CoA, (S)-3-hydroxytetradecanoyl-CoA.
NADH reacts with 3-oxodecanoyl-CoA, 3-oxohexanoyl-CoA, 3-oxolauroyl-CoA, 3-oxooctanoyl-CoA, 3-oxotetradecanoyl-CoA.
Each of ACADL, ACADM, ACADS, ACADSB, ACADVL controls transport of the chemical flavoprotein.
Found in complexes with one another: HADHA, HADHB [PMID 8163672, 14681455, 29915090].